cytochrome c

Organism: Saccharomyces cerevisiae S288C

Reactions catalysed
Thiosulfate => Sulfate

Subunits
cytochrome c isoform 2 (CYC7, UniProt P00045). Electron carrier protein. The oxidized form of the cytochrome c heme group can accept an electron from the heme group of the cytochrome c1 subunit of cytochrome reductase. Cytochrome c then transfers this electron to the cytochrome oxidase complex, the final protein carrier in the mitochondrial electron-transport chain.
cytochrome c isoform 1 (CYC1, UniProt P00044). Electron carrier protein. The oxidized form of the cytochrome c heme group can accept an electron from the heme group of the cytochrome c1 subunit of cytochrome reductase. Cytochrome c then transfers this electron to the cytochrome oxidase complex, the final protein carrier in the mitochondrial electron-transport chain.